Non-canonical polycomb repressive complex 1.5, RING2-RYBP-CKIIA2 variant
Organism: Homo sapiens
Complex Portal accession: CPX-7587
Also called: ncPRC1.5 complex; Non-canonical PRC1 complex

Acts as a transcriptional activator. Lacks ubiquitin ligase activity due to the inhibitory phosphorylation of RNF2 at serine 168 by casein kinase 2. The neuronal transcription factor AUTS2, recruits the EP300 transcriptional co-activator to promote gene activation.

Properties: The RNF2 and PCGF component associate through extensive contacts between partially hydrophilic surfaces of their RING fingers, forming a heterodimeric RING ubiquitin ligase.

Gene Ontology: chromatin (GO:0000785); heterochromatin formation (GO:0031507); PRC1 complex (GO:0035102); positive regulation of DNA-templated transcription (GO:0045893)

Components:
1. the complex Casein kinase II complex, CSNK2A2 variant (CPX-2428)
2. PCGF5 (Polycomb group RING finger protein 5, UniProt Q86SE9)
3. RYBP (RING1 and YY1-binding protein, UniProt Q8N488)
4. AUTS2 (Autism susceptibility gene 2 protein, UniProt Q8WXX7)
5. RNF2 (E3 ubiquitin-protein ligase RING2, UniProt Q99496)

All protein subunits: AUTS2, CSNK2A2, CSNK2B, PCGF5, RNF2, RYBP
EC: 2.7.11.1
Rhea reactions: RHEA:46608, RHEA:17989
PDB structures: 3IXS
Evidence: biological system reconstruction evidence based on inference from background scientific knowledge used in manual assertion (ECO:0005547)
References: PMID 25519132, PMID 33202645, PMID 22325352, PMID 35431798